SynGO synapse annotation of Cltb
GO-CAM causal activity model. Organism: Rattus norvegicus.
Rationale: The authors purify synaptic fractions (synaptosomes) from rat brain. They then isolate clathrin-coated vesicles (CCVs) from the synaptic fractions. They demonstrate that the vast majority of CCVs purified in this way are from the presysnapse and contain synaptic vesicles as their major cargo. Western blot reveals the enrichment of clathrin light chain A in these fractions (upper band in figure 5). 6/12/2017 Pim - The authors show that the isolated vesicles have many hall mark components of SVs, but lack certain others. The CCVs therefore represent endocytosed/recycled SVs after release.. Experimental description: In the abstract, "...purified nerve terminals obtained from rat brain..."
Gene products: Cltb

Annotated activities:
1. activity of Cltb [PMID 1325974]
   occurs in: synaptic vesicle membrane (part of brain) [PMID 1325974]